EC 1.1.1.419: nepetalactol dehydrogenase

Class: Oxidoreductases (EC 1.-.-.-) > Acting on the CH-OH group of donors (EC 1.1.-.-) > With NAD(+) or NADP(+) as acceptor (EC 1.1.1.-)
Reaction catalysed:
- cis-cis-nepetalactol + NAD(+) = cis-cis-nepetalactone + NADH + H(+)
- cis-trans-nepetalactol + NAD(+) = cis-trans-nepetalactone + NADH + H(+)
Rhea reactions: cis-cis-nepetalactol + NAD(+) = cis-cis-nepetalactone + NADH + H(+) (RHEA:61424); cis-trans-nepetalactol + NAD(+) = cis-trans-nepetalactone + NADH + H(+) (RHEA:61428)
Comments:
- The enzyme, characterized from the plant Nepeta mussinii, binds an NAD(+) cofactor.
- It also catalyzes the activity of EC 5.5.1.34.

Swiss-Prot proteins (1 in 1 organisms):
- Nepeta racemosa (Catmint) (Raceme catnip): NEPS1 (A0A3Q8GL18)
